A drug

Properties
- Formula: C4H5F3O
- Exact mass: 126.0292
- Mol weight: 126.08

Efficacy
- Anesthetic (inhalation)

Class
- Neuropsychiatric agent
- DG02030  Anesthetics
- DG02027  General anesthetics
- DG02028  Inhalational anaesthetics
- DG01994  Halogenated hydrocarbons

Name of this drug: Fluroxene (USAN)
KEGG drug D04237
Also called: Fluoromar (TN)

Classification
- Drug groups > Neuropsychiatric agent > DG02030  Anesthetics > DG02027  General anesthetics > DG02028  Inhalational anaesthetics > DG01994  Halogenated hydrocarbons

Cross-references
- CAS: 406-90-6
- PubChem: 47206183
- LigandBox: D04237
- J-GLOBAL: J1.530J
